Organism: Homo sapiens
Source: Vesiclepedia, tissue

Members (1650):
1. A1BG, A2M, AARS1, AASDHPPT, ABAT, ABCA1, ABCE1, ABCF1, ABHD14B, ABI1, ABI3, ACAA2, ACACA, ACADM, ACADS, ACAT1, ACAT2, ACBD3, ACLY, ACO2, ACOT13, ACOT7, ACP1, ACSL4, ACTB, ACTBL2, ACTC1, ACTL6A, ACTN1, ACTN4, ACTR1A, ACTR1B, ACTR2, ACTR3, ADA, ADA2, ADAM10, ADAM17, ADGRE5, ADH5, ADK, ADPRH, ADRM1, ADSL, ADSS2, AFM, AGO2, AGT, AHCY, AHNAK
2. AHSA1, AHSG, AIMP1, AIMP2, AK2, AKR1A1, AKR1B1, AKR7A2, AKR7L, ALB, ALCAM, ALDH16A1, ALDH18A1, ALDH1B1, ALDH9A1, ALDOA, ALDOC, ALKBH1, ALOX5, ALPL, AMBP, ANO6, ANP32B, ANP32E, ANXA1, ANXA11, ANXA2, ANXA3, ANXA4, ANXA5, ANXA6, ANXA7, AP1B1, AP1G1, AP2A1, AP2A2, AP2B1, AP2M1, AP2S1, AP3B1, AP3D1, APEH, APEX1, API5, APMAP, APOA1, APOA2, APOC1, APOC2, APOC3
3. APOD, APOE, APOH, APRT, ARCN1, ARF1, ARF4, ARF5, ARF6, ARHGAP17, ARHGAP25, ARHGAP45, ARHGDIA, ARHGDIB, ARHGEF1, ARL1, ARL6IP5, ARPC1B, ARPC2, ARPC3, ARPC4, ARPC5, ARPC5L, ARRDC1, ASAH1, ASNS, ATG3, ATIC, ATP13A1, ATP1A1, ATP1B3, ATP2A2, ATP2B1, ATP2B4, ATP5F1A, ATP5F1B, ATP6AP1, ATP6AP2, ATP6V1A, ATP6V1B2, ATP6V1C1, ATP6V1E1, ATP6V1F, ATRN, ATXN10, ATXN7L1, AURKB, B2M, B3GALNT1, B3GAT3
4. B3GNT2, B3GNT7, B4GALNT3, B4GALT1, B4GALT3, BABAM2, BAG2, BAG6, BAIAP2L1, BANF1, BASP1, BCCIP, BCHE, BCL2, BCL2L1, BDH2, BID, BLK, BLVRA, BMP15, BMP3, BMP8B, BPNT2, BRD9, BRK1, BROX, BSG, BST2, BTD, BTF3, BTK, BTLA, BTN3A2, BUB3, BZW1, BZW2, C16orf54, C17orf75, C18orf63, C1QBP, C1R, C1RL, C3, CA1, CA2, CAB39, CACYBP, CAD, CALM1, CALM2
5. CALM3, CAMK2D, CAND1, CANT1, CANX, CAP1, CAPG, CAPN1, CAPNS1, CAPZA1, CAPZA2, CAPZB, CARM1, CARS2, CBR1, CBX3, CCAR2, CCDC50, CCDC69, CCR10, CCR7, CCT2, CCT3, CCT4, CCT5, CCT6A, CCT7, CCT8, CD109, CD14, CD151, CD180, CD19, CD22, CD226, CD27, CD300A, CD37, CD38, CD40, CD40LG, CD44, CD46, CD47, CD48, CD53, CD55, CD58, CD59, CD63
6. CD69, CD70, CD74, CD79A, CD79B, CD80, CD81, CD82, CD83, CD99, CDC37, CDC42, CDC42SE2, CDK1, CDK2, CDK5, CELF2, CEP290, CEP350, CEP63, CERT1, CFB, CFL1, CHMP4A, CHMP6, CHORDC1, CHST11, CHST12, CIB1, CKAP5, CLASP1, CLDND1, CLEC2B, CLIC1, CLIC2, CLIC4, CLNS1A, CLPP, CLTA, CLTC, CLU, CMPK1, CNDP2, CNN2, CNNM4, CNOT1, CNOT10, CNP, CNR2, COLGALT1
7. COMMD3, COMMD4, COPA, COPB1, COPB2, COPE, COPG1, COPS2, COPS3, COPS4, COPS5, COPS6, COPS7A, COPS7B, COPS8, COPS9, COPZ1, COQ6, CORO1A, CORO1C, CORO7, COTL1, CP, CPM, CPNE1, CPNE3, CPSF2, CPSF6, CR1, CR2, CRYBG1, CRYZ, CS, CSE1L, CSK, CSRP1, CSTB, CTPS1, CTSC, CTSF, CTSG, CTSH, CUL2, CUL4A, CUL5, CXCR4, CYB5B, CYBB, CYFIP1, CYFIP2
8. CYRIB, CYSTM1, DARS1, DAZAP1, DBI, DBNL, DCAF1, DCPS, DCTN1, DDB1, DDR1, DDT, DDX1, DDX17, DDX18, DDX19A, DDX21, DDX39B, DDX3X, DDX5, DDX6, DECR1, DEK, DERA, DHX15, DHX30, DHX36, DHX9, DIAPH1, DIP2B, DIS3, DKC1, DLG1, DNAAF5, DNAJA1, DNAJA2, DNAJB1, DNAJB11, DNAJC13, DNAJC7, DNM1L, DNM2, DNPEP, DOCK10, DOCK2, DOCK9, DPH5, DPP3, DPP4, DPP9
9. DPY30, DPYSL2, DRAP1, DRG1, DRG2, DSG1, DYNC1H1, DYNC1I2, DYNC1LI1, ECE1, ECPAS, EEF1A1, EEF1B2, EEF1D, EEF1E1, EEF1G, EEF2, EFHD2, EFNA5, EFR3A, EFTUD2, EHD1, EHD3, EHD4, EIF1AY, EIF2A, EIF2AK2, EIF2B1, EIF2S1, EIF2S2, EIF2S3, EIF3A, EIF3B, EIF3C, EIF3D, EIF3E, EIF3F, EIF3G, EIF3H, EIF3I, EIF3K, EIF3L, EIF3M, EIF4A1, EIF4A2, EIF4A3, EIF4E, EIF4G1, EIF5, EIF5A
10. EIF5B, EIF6, ELANE, ELAVL1, ELMO1, ELOB, ELOC, EMB, EMG1, EMILIN2, EML4, EML6, EMP3, ENO1, ENO2, ENTPD1, EPB41, EPB41L2, EPB41L5, EPHB1, EPRS1, ERBIN, ERCC3, ERH, ESCO2, ESD, ESYT1, ETF1, ETFA, ETFB, EVI2A, EVI2B, EVL, EXOSC6, EZR, F11R, F13A1, F2, F5, FABP5, FAH, FAM171A1, FAM234A, FAM3C, FAM98A, FAP, FARSA, FARSB, FAS, FASN
11. FBL, FBLN7, FBXO6, FCER2, FCGR2B, FCMR, FCRL5, FDPS, FDXR, FEN1, FERMT3, FETUB, FEZF2, FGA, FGR, FJX1, FKBP1A, FKBP3, FKBP4, FKBP5, FLG2, FLII, FLNA, FLNB, FLOT1, FLOT2, FLT1, FLVCR1, FMNL1, FN3KRP, FNBP1, FNTA, FOCAD, FRYL, FSCN1, FTH1, FTL, FTO, FXR1, FYN, G3BP1, G3BP2, G6PD, GAK, GALK1, GANAB, GAPDH, GAR1, GARS1, GART
12. GAS7, GBA1, GC, GCN1, GCSAM, GDI1, GDI2, GEMIN5, GFM1, GFPT1, GFUS, GGH, GGT1, GIT1, GIT2, GLA, GLB1, GLG1, GLO1, GLRX, GLRX3, GMDS, GMFB, GMFG, GMIP, GMPPA, GMPPB, GMPS, GNA13, GNAI2, GNAI3, GNAS, GNB1, GNB2, GNG2, GNG5, GNG7, GNL3, GNPNAT1, GOLGA7, GOLM1, GOLPH3, GORASP2, GPI, GPN1, GPR107, GPR183, GPS1, GPSM3, GPX4
13. GRB2, GRHPR, GRIK4, GRK2, GRWD1, GSN, GSTK1, GSTO1, GSTP1, GTF3C4, GTPBP1, GTPBP4, GUSB, GYG1, GYPC, GZMK, GZMM, H1-10, H1-2, H1-5, H2AC12, H2AC21, H2AZ1, H2BC11, H2BC12, H3-3A, H3C11, H3C15, H4C4, HADH, HAT1, HBA2, HBB, HCFC1, HCK, HCLS1, HDAC1, HELLS, HGH1, HIBCH, HINT1, HLA-A, HLA-B, HLA-DOB, HLA-DPA1, HLA-DPB1, HLA-DQA1, HLA-DQA2, HLA-DQB1, HLA-DQB2
14. HLA-DRA, HLA-DRB1, HLA-DRB3, HLA-DRB5, HLA-E, HMCN1, HMGA1, HMGB1, HMGCS1, HNRNPA0, HNRNPA1, HNRNPA2B1, HNRNPA3, HNRNPAB, HNRNPC, HNRNPD, HNRNPDL, HNRNPF, HNRNPH1, HNRNPH3, HNRNPK, HNRNPL, HNRNPM, HNRNPR, HNRNPU, HNRNPUL1, HNRNPUL2, HP, HP1BP3, HPR, HPX, HSD17B10, HSP90AA1, HSP90AB1, HSP90B1, HSPA13, HSPA1A, HSPA1B, HSPA4, HSPA4L, HSPA5, HSPA8, HSPA9, HSPB1, HSPD1, HSPE1, HSPH1, HUWE1, HVCN1, HYOU1
15. IARS1, IARS2, ICAM1, ICAM2, ICAM3, IDH1, IDH2, IDH3A, IDI1, IFI16, IFI30, IFI35, IFITM2, IFNAR2, IFNGR1, IFT25, IGF1R, IGF2R, IGLL5, IGSF3, IGSF8, IKZF1, IL10, IL10RB, IL16, IL18R1, IL2RG, IL4I1, IL6ST, ILF2, ILF3, ILK, IMPA1, IMPDH2, INHBE, INPP5D, INSR, INTS3, IPO11, IPO4, IPO5, IPO7, IQGAP1, IRF4, ISG15, ISG20, IST1, ITGA4, ITGAL, ITGAM
16. ITGAV, ITGAX, ITGB1, ITGB2, ITGB3, ITGB5, ITGB7, ITIH2, ITIH4, ITM2B, ITPA, JAK1, JAK3, JAM2, JCHAIN, KARS1, KBTBD3, KCMF1, KCNAB2, KDELR2, KDM1A, KHDRBS1, KHSRP, KIF5B, KLKB1, KPNA2, KPNA4, KPNB1, KRAS, KRT1, KRT10, KRT14, KRT16, KRT17, KRT2, KRT5, KRT6A, KRT74, KRT9, KRTAP13-3, KYNU, LAGE3, LAMB1, LAMP1, LAMP2, LAP3, LARP1, LARS1, LASP1, LAT2
17. LCAT, LCK, LCP1, LDHA, LDHB, LGALS1, LIG1, LILRB1, LIPA, LIPH, LIPK, LITAF, LMAN2, LMNB1, LNPEP, LPXN, LRG1, LRP1, LRP5, LRPPRC, LRSAM1, LSM12, LSM7, LSP1, LSR, LTA4H, LTF, LUC7L2, LUM, LY75, LY9, LYAR, LYN, LYPLA1, LYPLA2, LYPLAL1, M6PR, MACROH2A1, MAN1A1, MAN2B1, MANBA, MAP2K1, MAP4K4, MAPK1, MAPRE1, MARCHF2, MARCKS, MARCKSL1, MARS1, MAT2A
18. MAT2B, MATR3, MBP, MCL1, MCM2, MCM3, MCM4, MCM5, MCM6, MCM7, MCMBP, MCTS1, MDC1, MDH1, MDH2, ME2, MECP2, MELTF, METAP1, METTL1, MFAP4, MGAT5, MIF, MINK1, MMS19, MOB3A, MPG, MPO, MPST, MPZL1, MRI1, MS4A1, MSH2, MSN, MTA2, MTAP, MTHFD1, MTPN, MTREX, MVD, MVP, MX1, MYH9, MYL12A, MYL6, MYO1C, MYO1D, MYO1G, MYO5B, MYOM1
19. NAA10, NAA15, NAA50, NACA, NAE1, NAGK, NAMPT, NANS, NAP1L1, NAP1L4, NAPA, NAPG, NARS1, NASP, NCAPD2, NCAPG, NCBP1, NCDN, NCF2, NCF4, NCKAP1L, NCL, NCSTN, NDRG1, NEDD8, NEU1, NF2, NHERF1, NHLRC2, NIBAN1, NINJ2, NIT2, NLN, NME1, NME2, NMT1, NOL6, NOMO3, NONO, NOP2, NOP56, NOP58, NPEPPS, NPLOC4, NPM1, NPTN, NRAS, NRP1, NT5C, NT5C3A
20. NT5E, NUDT16, NUDT2, NUDT21, NUMA1, NUP85, NUTF2, OAS2, OCC1, OGA, OGFOD1, OGN, OGT, OLA1, OLFM4, OLFML3, OR2B6, ORM1, ORM2, OSGEP, OTUB1, OTULIN, OXCT1, OXSR1, P4HB, PA2G4, PABPC1, PACSIN2, PAFAH1B1, PAFAH1B2, PAFAH1B3, PAICS, PAPSS1, PARK7, PARP1, PARP4, PARVG, PBDC1, PCBP1, PCBP2, PCDH12, PCK2, PCM1, PCNA, PCYT2, PDCD10, PDCD6, PDCD6IP, PDHB, PDIA3
21. PDLIM1, PDXK, PEAK1, PEBP1, PECAM1, PEF1, PEPD, PFDN5, PFKL, PFKM, PFKP, PFN1, PFN2, PGAM1, PGAP6, PGD, PGK1, PGLS, PGLYRP2, PGM1, PHGDH, PHPT1, PHRF1, PI4K2A, PI4KA, PIGR, PILRA, PIP4K2A, PKM, PLAA, PLCG2, PLEC, PLEK, PLEKHA2, PLEKHO2, PLG, PLOD1, PLOD3, PLSCR1, PLSCR3, PLTP, PLXDC2, PLXNA1, PLXNB2, PLXNC1, PMM2, PMPCA, PMPCB, PMVK, POLR1C
22. POLR2B, PON1, PPA1, PPA2, PPIA, PPIB, PPID, PPIH, PPME1, PPP1CA, PPP1CB, PPP1CC, PPP1R18, PPP1R7, PPP1R9B, PPP2CA, PPP2CB, PPP2R1A, PPP2R2A, PPP3R1, PPP4C, PPP5C, PPP6C, PPP6R1, PPT1, PRDX1, PRDX2, PRDX5, PRDX6, PRF1, PRKACA, PRKAG1, PRKAR2A, PRKCB, PRKDC, PRMT1, PRMT5, PRNP, PROCR, PRPF18, PRPF19, PRPF8, PRPS1, PRPS2, PRPSAP2, PRSS1, PRSS3, PSAP, PSAT1, PSEN1
23. PSMA1, PSMA2, PSMA3, PSMA4, PSMA5, PSMA7, PSMB1, PSMB10, PSMB3, PSMC1, PSMC2, PSMC3, PSMC4, PSMC5, PSMC6, PSMD1, PSMD10, PSMD11, PSMD12, PSMD13, PSMD14, PSMD2, PSMD3, PSMD4, PSMD5, PSMD6, PSMD7, PSMD8, PSME1, PSME2, PSME3, PSMG1, PSPC1, PTBP1, PTGES3, PTMA, PTPN23, PTPN6, PTPRA, PTPRC, PTPRCAP, PTPRJ, PURA, PYGB, QARS1, QSOX1, RAB10, RAB11B, RAB14, RAB18
24. RAB1A, RAB1B, RAB21, RAB23, RAB2A, RAB35, RAB3D, RAB40C, RAB5A, RAB5B, RAB5C, RAB6A, RAB7A, RAB8A, RAB8B, RABL6, RAC1, RAC2, RACK1, RAD50, RALA, RALB, RALY, RAN, RANBP1, RANGAP1, RAP1A, RAP1B, RAP1GDS1, RAP2A, RAP2B, RAP2C, RARS1, RASAL3, RBBP4, RBBP7, RBBP8, RBM39, RCC1, RCC2, RDX, RECQL, REEP5, RFC2, RFTN1, RGS14, RGS19, RHOA, RHOC, RHOG
25. RHOH, RIC8A, RNF213, RNH1, RNPEP, RO60, RP2, RPA1, RPA2, RPA3, RPAP1, RPF2, RPL10, RPL10A, RPL11, RPL12, RPL13, RPL13A, RPL14, RPL15, RPL17, RPL18, RPL18A, RPL19, RPL21, RPL22, RPL23, RPL23A, RPL24, RPL26, RPL27, RPL27A, RPL28, RPL29, RPL3, RPL30, RPL31, RPL32, RPL34, RPL35, RPL35A, RPL36, RPL37A, RPL38, RPL4, RPL5, RPL6, RPL7, RPL7A, RPL8
26. RPL9P8, RPLP0, RPLP1, RPLP2, RPN2, RPS10, RPS11, RPS12, RPS13, RPS14, RPS15, RPS15A, RPS16, RPS17, RPS18, RPS19, RPS2, RPS20, RPS21, RPS23, RPS24, RPS25, RPS26, RPS27, RPS27A, RPS28, RPS29, RPS3, RPS3A, RPS4X, RPS5, RPS6, RPS7, RPS8, RPS9, RPSA, RRAS, RRAS2, RRM1, RRM2, RRP9, RSL1D1, RSU1, RTCB, RTRAF, RUVBL1, RUVBL2, S100A11, S100A4, S100A6
27. S100A8, S100A9, S1PR4, SAA4, SAE1, SAMHD1, SAR1A, SAR1B, SARS1, SCAMP2, SCAMP3, SCARB1, SCARB2, SCFD1, SCIMP, SCML1, SCPEP1, SCRN1, SDC1, SDCBP, SDHA, SEC13, SEC16A, SEC22B, SEC23A, SEC23B, SEC24A, SEC24C, SEC31A, SEC61A1, SELL, SELPLG, SEMA3F, SEMA4A, SEMA4D, SEPTIN1, SEPTIN11, SEPTIN2, SEPTIN6, SEPTIN7, SEPTIN8, SEPTIN9, SERBP1, SERPINA1, SERPINA10, SERPINA3, SERPINA7, SERPINB1, SERPINB6, SERPINB9
28. SERPINC1, SERPINF1, SERPINF2, SERPING1, SETD3, SF3A1, SF3A2, SF3A3, SF3B1, SF3B3, SF3B5, SFPQ, SGTA, SH3BGRL, SH3BGRL3, SH3GL1, SHBG, SHMT2, SHROOM3, SIT1, SKIC8, SKP1, SLAMF1, SLAMF6, SLAMF7, SLC12A2, SLC14A2, SLC16A1, SLC16A3, SLC16A7, SLC19A1, SLC1A4, SLC1A5, SLC29A1, SLC29A2, SLC2A1, SLC2A2, SLC2A3, SLC2A5, SLC38A1, SLC38A5, SLC39A10, SLC39A14, SLC39A6, SLC3A2, SLC43A3, SLC44A1, SLC44A2, SLC45A2, SLC7A1
29. SLC7A5, SMARCD2, SMARCE1, SMC3, SMC4, SNAP23, SND1, SNRNP200, SNRNP40, SNRNP70, SNRPA1, SNRPB, SNRPB2, SNRPD1, SNRPD2, SNRPD3, SNRPE, SNRPF, SNU13, SNX1, SNX2, SNX6, SORL1, SPC24, SPN, SPPL2A, SPTAN1, SPTBN1, SRC, SRGAP2, SRGN, SRI, SRM, SRP14, SRP68, SRP72, SRP9, SRPK1, SRRT, SRSF1, SRSF11, SRSF2, SRSF3, SRSF6, SRSF7, SSB, SSBP1, SSRP1, ST13, ST14
30. ST3GAL2, ST6GAL1, ST8SIA4, STAT1, STAT2, STAT3, STIM2, STIP1, STK10, STK24, STK26, STK4, STMN1, STOM, STRAP, STRIP1, STX4, STX6, STX7, STXBP2, STXBP3, SUB1, SUMO2, SUPT16H, SUPT5H, SUSD3, SWAP70, SYMPK, SYNCRIP, SYNE1, SYNGR2, SYPL1, TAGLN2, TALDO1, TAOK1, TAOK3, TARDBP, TARS1, TARS3, TBCA, TBCC, TBCD, TCL1A, TCP1, TELO2, TEX10, TF, TFRC, THOC2, THOC5
31. THOP1, THRAP3, TIGAR, TIMP1, TKT, TLN1, TLR6, TM9SF2, TM9SF3, TM9SF4, TMC6, TMC8, TMED10, TMED9, TMEM154, TMEM30A, TMOD2, TNFAIP8, TNFRSF13C, TNFRSF1B, TNFRSF8, TNFSF13B, TNIK, TNPO1, TNPO3, TOP1, TOP2A, TOR2A, TOR4A, TPI1, TPM3, TPM4, TPP1, TPP2, TPT1, TRA2B, TRAF1, TRAP1, TRIM25, TRIM28, TRMT112, TSG101, TSPAN14, TSPAN3, TSPAN33, TSPAN4, TTLL12, TTN, TTR, TTYH3
32. TUBA1A, TUBA1C, TUBA4A, TUBAL3, TUBB, TUBB2A, TUBB4A, TUBB4B, TUBB6, TUBG1, TUFM, TWF2, TXN, TXNL1, TYK2, TYMP, TYMS, U2AF1, U2AF2, U2SURP, UAP1, UBA1, UBA2, UBA5, UBA6, UBAC2, UBC, UBE2L3, UBE2M, UBE2N, UBE2V1, UBE2V2, UBE2Z, UBR4, UFL1, UMOD, UNC45A, UROD, USO1, USP10, USP14, USP5, USP6, USP7, USP9X, UTP18, VAC14, VAMP2, VAMP8, VARS1
33. VASP, VAT1, VAV1, VCP, VEGFA, VIM, VPS11, VPS13C, VPS29, VPS35, VPS35L, VPS37B, VPS4A, VPS8, VTI1A, VTN, WARS1, WAS, WASF2, WDFY4, WDR1, WDR12, WDR4, WDR43, WDR82, XIAP, XPO1, XPO5, XPO6, XPO7, XPOT, XRCC5, XRCC6, XRN2, YARS1, YBX1, YKT6, YWHAB, YWHAE, YWHAG, YWHAH, YWHAQ, YWHAZ, ZC3HAV1, ZDHHC5, ZFYVE26, ZKSCAN4, ZNF208, ZNF605, ZPR1

Category: Chronic lymphocytic leukemia cells